KLK8 (kallikrein-related peptidase 8)
Signalling relations curated in SPIKE. Organism: Homo sapiens.

- Member of: Kallikreins (family)